2,3-Dimethyl-5-phytylquinol (cpd14614) in ModelSEED biochemistry

formula C28H48O2, charge 0, mass 416.0; SMILES C/C(=C\Cc1cc(O)c(C)c(C)c1O)CCC[C@H](C)CCC[C@H](C)CCCC(C)C; InChIKey SUFZKUBNOVDJRR-WGEODTKDSA-N

Synonyms: 2,3-Dimethyl-5-phytyl-1,4-hydroquinone; 2,3-Dimethyl-6-phytylbenzene-1,4-diol; 2,3-dimethyl-6-[(2E,7R,11R)-3,7,11,15-tetramethylhexadec-2-en-1-yl]benzene-1,4-diol; 2,3-dimethyl-6-phytyl-1,4-benzoquinol; 2,3-dimethyl-6-phytylbenzene-1,4-diol; phytylplastoquinol

KEGG C15883; MetaCyc DMPBQ; ChEBI 75921; BiGG 23dmphol

Formed in:
- S-Adenosyl-L-methionine + 2-Methyl-6-phytylquinol => S-Adenosyl-homocysteine + H+ + 2,3-Dimethyl-5-phytylquinol (rxn07332, EC 2.1.1.-, 2.1.1.295)
- NADPH + beta-Tocopherol <=> NADP + H+ + 2,3-Dimethyl-5-phytylquinol (rxn36786, EC 1.6.5.2)
- NADH + beta-Tocopherol <=> NAD + H+ + 2,3-Dimethyl-5-phytylquinol (rxn36787, EC 1.6.5.2)
- NADPH + gamma-Tocopherol <=> NADP + H+ + 2,3-Dimethyl-5-phytylquinol (rxn36846, EC 1.6.5.2)
- NADH + gamma-Tocopherol <=> NAD + H+ + 2,3-Dimethyl-5-phytylquinol (rxn36847, EC 1.6.5.2)
- S-Dihydroorotate + beta-Tocopherol <=> 2 H+ + Orotate + 2,3-Dimethyl-5-phytylquinol (rxn38869, EC 1.3.5.2)
- S-Dihydroorotate + gamma-Tocopherol <=> 2 H+ + Orotate + 2,3-Dimethyl-5-phytylquinol (rxn38873, EC 1.3.5.2)
Consumed in:
- 2,3-Dimethyl-5-phytylquinol => gamma-Tocopherol (rxn07333, EC 5.5.1.24)
- Pyruvate + 2 H+ + 2,3-Dimethyl-5-phytylquinol => L-Lactate + beta-Tocopherol (rxn38891)
- Pyruvate + 2 H+ + 2,3-Dimethyl-5-phytylquinol => L-Lactate + gamma-Tocopherol (rxn38896)